MNXR185044: reaction in the MetaNetX namespace

Reaction: 2 Peptides-holder = a factor Va + H2O
Mass and charge balanced.
Compounds:
- Peptides-holder (MNXM1091371; seedM:cpd36163), C2H3NO2*2, charge 0, SMILES [*][NH2+][C@@H]([*])C(=O)[O-]
- a factor Va (MNXM8599; metacycM:Factor-Va), C4H4N2O3*4, charge 0, SMILES [*]N[C@@H]([*])C(=O)N[C@@H]([*])C(=O)O[*]
- H2O (WATER; mnx:WATER), H2O, charge 0, SMILES [H]O[H]

The same reaction in each source database:
- ModelSEED rxn43252: H2O + Factor-Va = H+ + 2 Peptides-holder
